Organisms with evidence: Allochromatium vinosum
Source: MetaCyc
The source copy stores no step order; order and directions below are inferred from shared metabolites.

Reaction steps:
1. sirohydrochlorin + L-glutamine + ATP + H2O => L-glutamate + siroamide + ADP + phosphate + H+ (EC 6.3.5.M1)
   enzyme: siroheme amidase [Allochromatium vinosum], encoded by dsrN (Q9F2A0)
2. siroamide + Fe2+ => siroheme amide + 2 H+ (EC 4.99.1.M1)
   no enzyme is linked to this step in the database

Genes (1): dsrN

Pathway name: siroheme amide biosynthesis

Identifier: PWY-5297
Pathway class: Porphyrin Compound Biosynthesis
Expected taxonomic range: Bacteria
